Organism: Rhodospirillum rubrum (strain ATCC 11170 / ATH 1.1.1 / DSM 467 / LMG 4362 / NCIMB 8255 / S1)

Sub-pathway: N-acetyl-alpha-D-glucosamine 1-phosphate from alpha-D-glucosamine 6-phosphate (route II)
Step 2 of 2: Bifunctional protein GlmU, gene glmU (Rru_A3030), UniProt Q2RPX0, EC 2.7.7.23, 2.3.1.157
  alpha-D-glucosamine 1-phosphate + acetyl-CoA = N-acetyl-alpha-D-glucosamine 1-phosphate + CoA + H(+) [RHEA:13725]
  N-acetyl-alpha-D-glucosamine 1-phosphate + UTP + H(+) = UDP-N-acetyl-alpha-D-glucosamine + diphosphate [RHEA:13509]
  Cofactors: Mg(2+)
  Location: Cytoplasm
  Evidence for the pathway: by sequence model

Sub-pathway: UDP-N-acetyl-alpha-D-glucosamine from N-acetyl-alpha-D-glucosamine 1-phosphate
Step 1 of 1: Bifunctional protein GlmU, gene glmU (Rru_A3030), UniProt Q2RPX0, EC 2.7.7.23, 2.3.1.157
  alpha-D-glucosamine 1-phosphate + acetyl-CoA = N-acetyl-alpha-D-glucosamine 1-phosphate + CoA + H(+) [RHEA:13725]
  N-acetyl-alpha-D-glucosamine 1-phosphate + UTP + H(+) = UDP-N-acetyl-alpha-D-glucosamine + diphosphate [RHEA:13509]
  Cofactors: Mg(2+)
  Location: Cytoplasm
  Function: Catalyzes the last two sequential reactions in the de novo biosynthetic pathway for UDP-N-acetylglucosamine (UDP-GlcNAc). The C-terminal domain catalyzes the transfer of acetyl group from acetyl coenzyme A to glucosamine-1-phosphate (GlcN-1-P) to produce N-acetylglucosamine-1-phosphate (GlcNAc-1-P), which is converted into UDP-GlcNAc by the transfer of uridine 5-monophosphate (from uridine 5-triphosphate), a reaction catalyzed by the N-terminal domain.
  Evidence for the pathway: by sequence model

Pathway: UDP-N-acetyl-alpha-D-glucosamine biosynthesis (nucleotide-sugar biosynthesis) in Rhodospirillum rubrum (strain ATCC 11170 / ATH 1.1.1 / DSM 467 / LMG 4362 / NCIMB 8255 / S1).
